Organism: Pseudomonas aeruginosa PAO1
Location: Cytoplasmic
General function: oxidation-reduction process
Specific function: oxidoreductase activity

Protein: hypothetical protein (PA4362)